Organisms with evidence: Bilophila wadsworthia, Pseudomonas putida F1, Clostridium acetobutylicum ATCC 824, Escherichia coli str. K-12 substr. MG1655, Salmonella enterica subsp. enterica serovar Typhimurium str. LT2, Chlamydomonas reinhardtii, Pseudomonas sp. CF600
Source: MetaCyc
The source copy stores no step order; order and directions below are inferred from shared metabolites.

Reaction steps:
1. sulfoacetaldehyde + NADH + H+ => isethionate + NAD+ (EC 1.1.1.433)
   enzyme: sulfoacetaldehyde reductase [Bilophila wadsworthia], encoded by islA (HMPREF0179_02714)
2. isethionate => acetaldehyde + sulfite + H+ (EC 4.4.1.38)
   enzyme: isethionate sulfite-lyase [Bilophila wadsworthia], encoded by islA (HMPREF0179_02714)
3. acetaldehyde + coenzyme A + NAD+ <=> acetyl-CoA + NADH + H+ (EC 1.2.1.10)
   enzyme: acylating aldehyde dehydrogenase [Pseudomonas putida], encoded by todI (Q51949)
   enzyme: acetaldehyde dehydrogenase [Clostridium acetobutylicum], encoded by adhE (CA_P0162)
   enzyme: acetaldehyde dehydrogenase [Escherichia coli], encoded by adhE (b1241); cofactors: Fe2+; activated by a thiol, 3-pyridinecarboxaldehyde adenine dinucleotide, NAD+; inhibited by AMP (competitive), guaiacol, ADP-D-ribose, benzaldehyde (competitive), AMP; located in cytosol
   enzyme: acetaldehyde dehydrogenase (acetylating) [Salmonella enterica], encoded by eutE (STM2463)
   enzyme: acetaldehyde dehydrogenase (acetylating) [Escherichia coli], encoded by mhpF (b0351); inhibited by acetaldehyde (competitive); located in cytosol
   enzyme: acetaldehyde dehydrogenase [Chlamydomonas reinhardtii], encoded by ADH1 (A8JI07); located in chloroplast
   enzyme: acetaldehyde dehydrogenase [Escherichia coli], encoded by eutE (b2455); located in cytosol
   enzyme: acetaldehyde dehydrogenase, gene not recorded
   enzyme: aldehyde dehydrogenase, gene not recorded
   enzyme: acetaldehyde dehydrogenase (acylating) [Pseudomonas sp. CF600], encoded by dmpF (Q52060)
   enzyme: acetaldehyde dehydrogenase (acetylating) [Bilophila wadsworthia], encoded by adhE (HMPREF0179_00640)
   enzyme: acetaldehyde dehydrogenase [Pseudomonas putida], encoded by cmtH

Genes (8): islA, todI, adhE, eutE, mhpF, ADH1, dmpF, cmtH

The pathway described above is: sulfoacetaldehyde degradation IV

Identifier: PWY-8062
Pathway class: Sulfoacetaldehyde Degradation
Expected taxonomic range: Bacteria
